Receptor: NTRK 1/2 / NGFR
Organism: Homo sapiens

Ligands in cell-cell communication lists:
neurotrophin 5 (NTF5): listed by Kirouac 2010